lipoate salvage II

Source: MetaCyc pathway diagram

Processes:
1. (R)-lipoate + H+ + ATP => (lipoyl)adenylate + diphosphate
   catalysed by: lmo0764; LplJ; lipoate-protein ligase A (LplA, LplB); LplA; lmo0931
2. lysine within gcv protein H + (lipoyl)adenylate => 2 H+ + a [glycine-cleavage complex H protein] N6-lipoyl-L-lysine + AMP
   catalysed by: lmo0931; lmo0764
3. a [glycine-cleavage complex H protein] N6-lipoyl-L-lysine + a [lipoyl-carrier protein]-L-lysine <=> lysine within gcv protein H + a [lipoyl-carrier protein]-N6-lipoyl-L-lysine
   catalysed by: LipL
4. H2O + a [lipoyl-carrier protein]-N6-lipoyl-L-lysine => a [lipoyl-carrier protein]-L-lysine + (R)-lipoate
   catalysed by: Lpa; lipoamidase

Identifier: PWY-6984
